Pathway: gluconeogenesis
Organism: Borrelia garinii subsp. bavariensis (strain ATCC BAA-2496 / DSM 23469 / PBi) (Borreliella bavariensis)

Class: Carbohydrate biosynthesis

Member: Glucose-6-phosphate isomerase, gene pgi (BG0752), UniProt Q660E3, EC 5.3.1.9
  alpha-D-glucose 6-phosphate = beta-D-fructose 6-phosphate [RHEA:11816]
  Location: Cytoplasm
  Evidence for the pathway: by sequence model
Member: Triosephosphate isomerase, gene tpiA (BG0054), UniProt Q662V9, EC 5.3.1.1
  D-glyceraldehyde 3-phosphate = dihydroxyacetone phosphate [RHEA:18585]
  Location: Cytoplasm
  Evidence for the pathway: by sequence model
